Caption: /B> Differences between quiescent and proliferative metabolism. In quiescent metabolism (left), cells balance catabolic and anabolic process such as lipogenesis and β-oxidation, or protein synthesis and degradation. In proliferative metabolism (right), anabolic processes are favored to allow the net production of biomass. Red labels indicate metabolic pathways not shown in detail. Green labels indicate macromolecules (or protein modifications such as glycosylation) that represent the starting points of catabolic pathways and/or the end points of anabolic pathways. Broken arrows represent potential fates of the identified nutrients that have not been extensively investigated. The mitochondrion is represented in purple to illustrate compartmentalized reactions. Abbreviations: AA = amino acids, Asn = Asparagine, αKG = α-ketoglutarate, BCAAs = branched chain amino acids, CSA = cysteine sulfinic acid, Cys = cysteine, F6P = fructose-6-phosphate, Gln = glutamine, Glu = glutamate, Gly = glycine, GSH = reduced glutathione, GSSG = oxidized glutathione, G3P = glyceraldehyde-3-phosphate, G6P = glucose-6-phosphate, HBP = hexosamine biosynthetic pathway, NADPH = reduced nicotinaminde adenine dinucleotide phosphate, OAA = oxaloacetate, ox = oxidative, PPP = pentose phosphate pathway, Pyr = pyruvate, Ser = serine, 3PG = 3-phosphoglycerate.
Paper: Famine versus feast: understanding the metabolism of tumors in vivo. Jared R. Mayers, et al. Trends Biochem Sci. ;40(3):130-140. PMC4340757, F2
Pathway figure: /B> Differences between quiescent and proliferative metabolism
